Relations of Homo sapiens KHK in PhosphoSitePlus, through Pathway Commons

KHK controls phosphorylation of YWHAH [PMID 19690332, 24719451, 27281782, 33116123].